Epstein-Barr Virus and the Origin of Myalgic Encephalomyelitis or Chronic Fatigue Syndrome
Epstein-Barr Virus and the Origin of Myalgic Encephalomyelitis or Chronic Fatigue Syndrome. Manuel Ruiz-Pablos, et al. Front Immunol. 2021;12:656797. PMC8634673, F1

Immunopathobiology of Epstein-Barr virus (EBV) infection. (A) EBV is transmitted to the host through saliva from a carrier individual, and infects pharyngeal epithelial cells followed by naïve tonsillar B cells through interactions between gp350 and gp42 glycoproteins of the viral envelope with CD21 and MHC class II molecules (MHC-II), respectively. Lytic infection produces new viral particles that infect more epithelial cells. Subsequently, these EBV-infected B cells enter into a latency phase in the periphery, where they express a specific set of viral genes, including LMP1, LMP2A, EBNAs and EBER (latency III). These latent III B cells progress through the germinal center reaction into latency II and emerge as memory B cells with I/0 latencies that establish a lifelong latent infection. The immune response of the healthy host is sufficient to maintain control of the EBV infection. NK cells in tonsil produce high levels of IFN-γ that withhold the transformation of B cells by EBV during earlier stages of the infection. Both, type III and type II latent B cells are controlled by NK and T cells specific to latent proteins. By contrast, memory B cells with type I latency are only controlled by activated EBNA-1 specific CD4 T cells. EBV-infected plasma cells can periodically enter in lytic phase, but are controlled by CD4 and CD8 T cells with specificity for EBV lytic proteins. The programs of the viral latent cycle are expressed in various EBV-associated diseases. Latency I is found in Burkitt lymphoma, latency II in Hodgkin lymphoma and latency III in post-transplantation lymphoproliferative disease (PTLD) and AIDS-associated diffuse large B-cell lymphoma (DLBCL). EBV-latency I B cells escaping the surveillance of EBNA-1-specific CD4 T cells could lead to autoimmunity by presenting EBNA-1 in MHC-II/gp42, which may cause cross-reaction with own antigens. (B) EBNA1 is presented to CD4 T cells on MHC class II molecules in EBV-infected B cells. Both, MHC-II bound gp42 and soluble gp42 facilitate immune evasion by preventing activation and recognition of T cell receptors (TCR) in CD4 T cells. In addition, some EBV miRNAs could directly reduce CD4 T cell cytotoxicity through the intercellular exosomal pathway or inhibit MHC class II-mediated antigen processing and presentation in the host cell. By contrast, activation of Th1 CD4 T cells, would favor co-stimulation of CD8 T cells, NK cells and macrophages. Increased levels of IFN-γ in response to EBV infection can induce expression of MHC class II molecules in other cells such as epithelial cells, endothelial cells, pancreatic beta cells, fibroblasts, keratinocytes and glial cells, allowing them to act as non-professional antigen-presenting cells that can become infected by EBV through gp42/MHC-II interaction. If these cells also express low levels of CD21 (thymocytes, a subset of peripheral T lymphocytes, follicular dendritic cells, astrocytes and some epithelial cells), they may further facilitate EBV entry by interacting gp350 with CD21. IFN-γ released by NK cells may withhold the transformation of B cells by EBV during the early stages of infection, but it fails to inhibit the proliferation of fully transformed EBV-infected B cells (latency). CD8 T cells do not recognize EBNA1 in EBV-transformed cells, since it is presented in MHC class II molecules. Only EBNA1-specific CD4 T cells have cytotoxic activity against EBNA1-expressing B cells, causing them to enter apoptosis and become phagocyted by macrophages. However, EBV transformed B cells release IL-10, TGF-β, CCL20 and exosomes (containing EBERs and CCL20), which attract T regulatory (Treg) cells to the site of infection inhibiting antigen-stimulated CD4 effector T cells. IL-10 released by EBV transformed B cells during EBNA1 presentation, favors a Th2 (over Th1) immune response that also inhibits CD8 T cells and NK cells. These EBNA1 specific Th2 cells further induce antibody secretion by plasma cells. EBERs released on exosomes can activate other cells such as eosinophils that degranulate and release the cationic eosinophilic protein (ECP). (C) EBNA1 is one of the main candidates in the generation of autoantibodies and EBNA1 specific self-reactive cytotoxic Th1 cells in genetically predisposed individuals. EBNA-1 is subjected to citrullination and presented in MHC class II molecules after macroautophagy in EBV-infected B cells. As gp42 binds peripherally to the β1 domain of the β chain of HLA-DR -DQ, it may confer greater susceptibility or resistance to this interaction, depending on the host DRB1* and DQB1* allele. Post-translational modifications, such as citrullination, may form neoantigens that can generate autoimmunity when recognized by CD4 T cells. If polarized into a Th2 phenotype, CD4 T cells will stimulate B cell differentiation into plasma cells that could secrete autoantibodies. Antigen-specific CD4 T cells with a Th1 cytokine pattern may have cytotoxic activity, apart from co-stimulating CD8 T cells, NK cells and macrophages. Together with autoantibodies produced by plasma cells, all these cell types would participate in the destruction of healthy cells and the development of autoimmunity.

Possible Homo sapiens genes, matched automatically to the figure's text: CCL20, TH, FOXP3, IFNG, HLA-DQB1, APCS, CD4
